Reaction: 1,2-Diacyl-sn-glycerol(16:0/14:0) (MNXM1091510) + Phosphatidylethanolamine(22:6(4Z,7Z,10Z,13Z,16Z,19Z)/16:0) (MNXM1093912) = 1-22:6(4Z,7Z,10Z,13Z,16Z,19Z)-2-lysophosphatidylethanolamine (MNXM1091658) + Triacylglycerol (16:0/14:0/16:0) (MNXM1094172)
Not balanced or not checked.
Compounds:
- 1,2-Diacyl-sn-glycerol(16:0/14:0) (MNXM1091510; biggM:12dgr160140)
- Phosphatidylethanolamine(22:6(4Z,7Z,10Z,13Z,16Z,19Z)/16:0) (MNXM1093912; biggM:pe226n3160)
- 1-22:6(4Z,7Z,10Z,13Z,16Z,19Z)-2-lysophosphatidylethanolamine (MNXM1091658; biggM:1agpe226)
- Triacylglycerol (16:0/14:0/16:0) (MNXM1094172; biggM:tag160140160)

The same reaction in each source database:
- BiGG: 1-22:6(4Z,7Z,10Z,13Z,16Z,19Z)-2-lysophosphatidylethanolamine + Triacylglycerol (16:0/14:0/16:0) = 1,2-Diacyl-sn-glycerol(16:0/14:0) + Phosphatidylethanolamine(22:6(4Z,7Z,10Z,13Z,16Z,19Z)/16:0)

Names: Phospholipid: diacylglycerol acyltransferase (16:0/14:0/16:0)

Source identifiers: BiGG PLDAGAT_PALM_MYRS_PALM_PE_15_c
MetaNetX MNXR162041
